IL37: pathway-derived functional interactions
Reactome functional interaction network. Organism: Homo sapiens.

- IL37 acts on [activation] STAT3.
- IL37 inhibits (-) [inhibition, same complex, shared input] IL18R1.
- IL37 inhibits (-) [inhibition] IL18, IL18RAP, TBK1.
- IL37 is functionally linked, without direction, to [same complex, shared input] CASP1, IL18BP, SIGIRR, SMAD3.